MNXR179265: Manganese oxide reductase

Reaction: MnO2 [side 1] + menaquinol-7 [side 2] + 2 H(+) [side 1] = menaquinone-7 [side 2] + Mn(2+) [side 1] + 2 H2O [side 1]
Mass and charge balanced. Transport between compartments.
Compounds:
- MnO2 (MNXM12197; chebi:136511), MnO2, charge 0, SMILES O=[Mn]=O
- menaquinol-7 (MNXM12233; chebi:64834), C46H66O2, charge 0, SMILES CC(C)=CCC/C(C)=C/CC/C(C)=C/CC/C(C)=C/CC/C(C)=C/CC/C(C)=C/CC/C(C)=C/CC1=C(C)C(O)=C2C=CC=CC2=C1O
- H(+) (MNXM1; mnx:PROTON), H, charge 1, SMILES [H+]
- menaquinone-7 (MNXM12236; chebi:44245), C46H64O2, charge 0, SMILES CC(C)=CCC/C(C)=C/CC/C(C)=C/CC/C(C)=C/CC/C(C)=C/CC/C(C)=C/CC/C(C)=C/CC1=C(C)C(=O)C2=CC=CC=C2C1=O
- Mn(2+) (MNXM2255; chebi:29035), Mn, charge 2, SMILES [Mn+2]
- H2O (WATER; mnx:WATER), H2O, charge 0, SMILES [H]O[H]

The same reaction in each source database:
- ModelSEED rxn30551 (Manganese oxide reductase; MN or): 2 H+ [inside] + Manganese(IV) oxide [inside] + MKH2-7 [outside] = 2 H2O [inside] + Mn2+ [inside] + Menaquinone 7 [outside]
